Regulon: CceR (GapR) regulon
Organism: Silicibacter pomeroyi DSS-3
Source: RegPrecise 3
Regulator type: Transcription factor
Size: 18 genes in 13 operons
Method: comparative genomics reconstruction; positions are relative to the first gene's start codon
Biological process: Central carbohydrate metabolism
Effector: 6-phosphogluconate
Regulator family: LacI
Regulator locus tag: SPO3684
Regulog: CceR (GapR) - Rhodobacterales

Regulated operons:
Operon cceR-PF06224
  Site: TGCCGTTCGCGCTAGCATCG at -49 (score 4.6)
  cceR (SPO3684): Transcriptional regulator for central carbohydrate metabolism, LacI family
  PF06224 (SPO3685): protein of unknown function DUF1006
Operon mdh
  Site: CGCTTTTAGCGCAATCACCC at -130 (score 4.8)
  mdh (SPO0349): Malate dehydrogenase (EC 1.1.1.37)
Operon pycA
  Site: GGATGCGAGCGATAACATGC at -104 (score 4.4)
  pycA (SPO1171): Pyruvate carboxyl transferase (EC 6.4.1.1)
Operon pykA
  Site: GGATGTTTGCGGTAACATAA at -43 (score 5.2)
  pykA (SPO3600): Pyruvate kinase (EC 2.7.1.40)
Operon gapB
  Site: TTTTGTTAGCGCTAACAAAT at -59 (score 5.5)
  gapB (SPO0701): Glyceraldehyde-3-phosphate dehydrogenase (EC 1.2.1.13)
Operon gapA
  Sites: AAGCGTTAGCGCAACCGGGG at -123 (score 4.8); GCAAGTTTGCGCTAACACCT at -104 (score 5.4)
  gapA (SPO2198): Gllyceraldehyde-3-phosphate dehydrogenase (EC 1.2.1.13)
Operon pckA
  Sites: TCTTGGTTGCGCTAAACTAT at -172 (score 4); CCTTGGTTGCGCTAACTGCG at -151 (score 5)
  pckA (SPO0709): Phosphoenolpyruvate carboxykinase (EC 4.1.1.49)
Operon scrK
  Site: GCCGGTTTGCGCTGAGATGC at -48 (score 3.8)
  scrK (SPOA0276): Fructokinase (EC 2.7.1.4)
Operon zwf-pgl-pgi
  Site: AAATGTTTGCGCTAACAGTG at -53 (score 5.6)
  zwf (SPO2048): Glucose-6-phosphate 1-dehydrogenase (EC 1.1.1.49)
  pgl (SPO2047): 6-phosphogluconolactonase (EC 3.1.1.31), eukaryotic type
  pgi (SPO2046): Glucose-6-phosphate isomerase (EC 5.3.1.9)
Operon zwf-edd-eda
  Site: ACATGTTAGCGGTAACATTG at -65 (score 5.5)
  zwf (SPO3033): Glucose-6-phosphate 1-dehydrogenase (EC 1.1.1.49)
  edd (SPO3032): Phosphogluconate dehydratase (EC 4.2.1.12)
  eda (SPO3031): 2-dehydro-3-deoxyphosphogluconate aldolase (EC 4.1.2.14)
Operon fba
  Site: GTAGTTGAGCGCTAACATCC at -83 (score 4.3)
  fba (SPO1899): Fructose-bisphosphate aldolase class I (EC 4.1.2.13)
Operon yedI
  Sites: AGGTGTTAGCGCAAACTTGC at -99 (score 5.4); CCCCGGTTGCGCTAACGCTT at -80 (score 4.8)
  yedI (SPO2197): conserved inner membrane protein
Operon eno
  Sites: CGCTGTTGGCGCAAACAGGG at -137 (score 5.4); ATGTGTTAGCCCTAACTGCG at -117 (score 4.9); GCGTGTTAGCGATAGCAGTC at -88 (score 4.9)
  eno (SPO2474): Enolase (EC 4.2.1.11)
